Cd2ap, Gga2 mouse PMID:26546360
Organism: Mus musculus
Type: Gene Ontology causal activity model
Gene products: Cd2ap, Gga2

Activities:
1. activity of Cd2ap [PMID 26546360]
   occurs in: podocyte [PMID 26546360]
   is causally upstream of or within protein transport [PMID 26546360]

2. activity of Cd2ap [PMID 26546360]
   occurs in: podocyte [PMID 26546360]
   is causally upstream of or within step 3 (D-glucose import across plasma membrane) [PMID 26546360]

3. D-glucose import across plasma membrane

4. activity of Cd2ap [PMID 26546360]
   occurs in: podocyte [PMID 26546360]
   is causally upstream of or within response to insulin [PMID 26546360]

5. activity of Cd2ap [PMID 26546360]
   occurs in: vesicle [PMID 26546360]

6. clathrin binding, enabled by Cd2ap [PMID 26546360]
   occurs in: nuclear envelope lumen [PMID 26546360]

7. actin binding, enabled by Cd2ap [PMID 26546360]
   occurs in: nuclear envelope lumen [PMID 26546360]

8. activity of Cd2ap [PMID 26546360]
   is causally upstream of or within regulation of protein binding [PMID 26546360]

9. activity of Cd2ap [PMID 26546360]
   occurs in: trans-Golgi network membrane [PMID 26546360]

10. protein binding, enabled by Cd2ap [PMID 26546360]

11. protein binding, enabled by Gga2 [PMID 26546360]